Pathway figure: Identification of Let-7 miRNA Activity as a Prognostic Biomarker of SHH Medulloblastoma
Paper: Identification of Let-7 miRNA Activity as a Prognostic Biomarker of SHH Medulloblastoma. Maximillian S. Westphal, et al. Cancers (Basel). 2022 Jan;14(1):139. PMC8750188, F3
Possible Homo sapiens genes, matched automatically to the figure's text: MYCN, LIN28A, LIN28B

Caption: LIN28 signaling pathway. MYC, MYCN, and IL-6 promote transcription for LIN28A/B. let-7 miRNAs post-transcriptionally repress the expression of MYC, MYCN, and IL-6.
